A glycan

## Properties
  Mass: 1127 (Cer)
  Composition: (Gal)2 (Glc)1 (GlcNAc)1 (LFuc)1 (Neu5Ac)1 (Cer)1

## Pathways
  Glycosphingolipid biosynthesis - lacto and neolacto series (map00601)
  Metabolic pathways (map01100)

## Networks
  Blood group carbohydrate antigen biosynthesis (nt06035)

## Classification
  Lipids > SP  Sphingolipids > SP06 Acidic glycosphingolipids > SP0601 Gangliosides
  Blood groups and carbohydrate antigens [br08110.html] > Lewis blood group
  Glycan epitopes [br08111.html]

Name of this glycan: Fuc-3'-isoLM1
KEGG glycan G00048
Also called: IV3-a-Neu5Ac,III4-a-Fuc-Lc4Cer; (Gal)2 (Glc)1 (GlcNAc)1 (LFuc)1 (Neu5Ac)1 (Cer)1

## References
  Holmes EH et al. Synthesis of type 1 and 2 lacto series glycolipid antigens in human colonic adenocarcinoma and derived cell lines is due to activation of a normally unexpressed beta 1----3N-acetylglucosaminyltransferase. J Biol Chem 262:15649-58 (1987) PMID:2960671
